EC 1.2.1.B25: long-chain-fatty-acyl-CoA reductase (BRENDA)
Reaction: hexadecanal + CoA + NADP+ = hexadecanoyl-CoA + NADPH
Class: Oxidoreductases > Acting on the aldehyde or oxo group of donors > With NAD+ or NADP+ as acceptor
Synonyms: Acr, aldehyde-forming fatty acyl-CoA reductase, cACR, cyanobacterial acyl-CoA reductase, FAR1, FAR4, FAR5, FAR6, long-chain ACR
KEGG pathways: Biosynthesis of secondary metabolites

Protein in Synechococcus elongatus: studied in [Lin 2013]
Reaction and mechanism in Synechococcus elongatus: hexadecanal + CoA + NADP+ = hexadecanoyl-CoA + NADPH (the enzyme operates by a Ping-Pong mechanism) [Lin 2013]
Natural substrates and products in Synechococcus elongatus: stearoyl-CoA + NADPH -> octadecanal + CoA + NADP+ [Lin 2013]
Substrates and products in Synechococcus elongatus: dodecanoyl-CoA + NADPH -> dodecanal + CoA + NADP+ (low activity) [Lin 2013]; eicosanoyl-CoA + NADPH -> eicosanal + CoA + NADP+ [Lin 2013]; hexadecanoyl-CoA + NADPH + H+ -> hexadecanal + CoA + NADP+ (low activity) [Lin 2013]; the enzyme cACR is specific for NADPH and specifically catalyzes the reduction of fatty acyl-CoA esters to the corresponding aldehydes, rather than alcohols. Stearoyl-CoA is the most effective substrate, being reduced more rapidly than either longer or shorter chain acyl-CoAs. The enzyme is acylated on incubation with stearoyl-CoA, suggesting that the reduction occurs through an enzyme-thioester intermediate, cf. EC 1.2.1.50, formation of an acyl thioester on an active site cysteinyl residue as an intermediate in the mechanism of reduction. No activity with octanoyl-CoA [Lin 2013]; oleoyl-CoA + NADPH -> (9Z)-octadecenal + CoA + NADP+ (low activity) [Lin 2013]; stearoyl-CoA + NADPH -> octadecanal + CoA + NADP+ (best substrate. When the enzyme is incubated with both stearoyl-CoA and NADPH, the acyl-enzyme accumulates to comprise about 50% of the enzyme. This observation suggests that the rates of acylation and reduction are approximately the same) [Lin 2013]
Cofactors in Synechococcus elongatus: no activity with NADH [Lin 2013]; NADPH (specific for) [Lin 2013]
Metals and ions in Synechococcus elongatus: Ca2+ (activates, inhibitory as it causes precipitation of the acyl-CoA substrate at 5 mM) [Lin 2013]; K+ (activates about 10fold) [Lin 2013]; Mg2+ (best activating divalent cation) [Lin 2013]; Mn2+ (activates, inhibitory as it causes precipitation of the acyl-CoA substrate at 2 mM) [Lin 2013]; ACR requires divalent metal ions for activity. 2-mercaptoethanol and Na+ have no effect on activity [Lin 2013]
Activators (+) in Synechococcus elongatus: bovine serum albumin (activates 3fold at 1 mg/ml) [Lin 2013]; CHAPS (activates about by 75% at 0.2%, inhibitory at above 0.5%) [Lin 2013]; Digitonin (activates about at 0.1%, inhibitory at above 0.5%) [Lin 2013]; octyl glucoside (activates slightly about at 0.2%, inhibitory at above 0.5%) [Lin 2013]; tris(hydroxypropyl)phosphine (activates 2fold at 20 mM) [Lin 2013]
Inhibitors (-) in Synechococcus elongatus: CHAPS (activates about by 75% at 0.2%, inhibitory at above 0.5%) [Lin 2013]; Digitonin (activates about at 0.1%, inhibitory at above 0.5%) [Lin 2013]; dithiothreitol (inhibits the enzyme at 5 mM) [Lin 2013]; glutathione (inhibits the enzyme at 5 mM) [Lin 2013]; iodoacetamide (inactivation at 1 mM, stearoyl-CoA protects, probably due to competition between the two reagents for the active site cysteine) [Lin 2013]; once acylated by stearoyl-CoA the enzyme is protected from inactivation by iodoacetamide and the cACR activity remains unchanged [Lin 2013]; octyl glucoside (activates slightly about at 0.2%, inhibitory at above 0.5%) [Lin 2013]; Triton (inhibitory at above 0.5%) [Lin 2013]
KM in Synechococcus elongatus: steady-state kinetic analysis [Lin 2013]; 0.0319 mM for stearoyl-CoA (pH 7.5, 37°C, recombinant enzyme) [Lin 2013]; 0.0356 mM for NADPH (pH 7.5, 37°C, recombinant enzyme) [Lin 2013]
kcat in Synechococcus elongatus: 0.006 s-1 for stearoyl-CoA (pH 7.5, 37°C, recombinant enzyme) [Lin 2013]
Function in Synechococcus elongatus: physiological function (long-chain acyl-CoA reductases (ACRs) catalyze a key step in the biosynthesis of hydrocarbon waxes) [Lin 2013]
Localisation in Synechococcus elongatus: cytosol [Lin 2013]
Subunits in Synechococcus elongatus: x * 42626, mass spectrometry and sequence calculation [Lin 2013]
pH optimum in Synechococcus elongatus: 8 [Lin 2013]
Temperature optimum in Synechococcus elongatus: 37 °C (assay at) [Lin 2013]
Storage in Synechococcus elongatus: -80°C, purified cACR is quite unstable and tends to precipitate after 3-4 days when stored at 4°C, although it can be stored for prolonged periods at -80°C without loss of activity [Lin 2013]; 4°C, purified cACR is quite unstable and tends to precipitate after 3-4 days when stored at 4°C, although it can be stored for prolonged periods at -80°C without loss of activity [Lin 2013]
Cloning in Synechococcus elongatus: recombinant overexpression of His-tagged enzyme in Escherichia coli [Lin 2013]
Purification in Synechococcus elongatus: recombinant His-tagged enzyme from Escherichia coli by nickel affinity chromatography [Lin 2013]
Application in Synechococcus elongatus: biofuel production (long-chain acyl-CoA reductases (ACRs) catalyze a key step in the biosynthesis of hydrocarbon waxes. As such they are attractive as components in engineered metabolic pathways for drop in biofuels. The slow turnover number measured for Synechococcus elongatus ACR poses a challenge for its use in biofuel applications where highly efficient enzymes are needed) [Lin 2013]
Names used in Synechococcus elongatus: Acr [Lin 2013]; aldehyde-forming fatty acyl-CoA reductase [Lin 2013]; cACR [Lin 2013]; cyanobacterial acyl-CoA reductase [Lin 2013]; long-chain ACR [Lin 2013]

Protein in Arabidopsis thaliana: FAR5 (Q0WRB0), FAR1 (Q39152), FAR4 (Q9LXN3) [Domergue 2010]; FAR6 (B9TSP7) [Gupta 2012]
Substrates and products in Arabidopsis thaliana: a long-chain fatty acyl-CoA + NADPH + H+ -> a long-chain aldehyde + CoA + NADP+ (recombinant protein nearly exclusively produces C18:0 fatty alcohol; product: aldehyde intermediate is immediately reduced into the corresponding alcohol, chain lengths of primary alcohols produced by FAR heterologous expression in yeast are consistent with the chain lengths of primary alcohols found in Arabidopsis suberin) [Domergue 2010]; a long-chain fatty acyl-CoA + NADPH + H+ -> a long-chain aldehyde + CoA + NADP+ (recombinant protein produces C18:0 and C20:0 fatty alcohols; product: aldehyde intermediate is immediately reduced into the corresponding alcohol, chain lengths of primary alcohols produced by FAR heterologous expression in yeast are consistent with the chain lengths of primary alcohols found in Arabidopsis suberin) [Domergue 2010]; a long-chain fatty acyl-CoA + NADPH + H+ -> a long-chain aldehyde + CoA + NADP+ (recombinant protein produces C18:0 and C22:0 fatty alcohols, C16:0-OH, C20:0-OH, and C24:0-OH also detectable; product: aldehyde intermediate is immediately reduced into the corresponding alcohol, chain lengths of primary alcohols produced by FAR heterologous expression in yeast are consistent with the chain lengths of primary alcohols found in Arabidopsis suberin) [Domergue 2010]; detailed analysis of FAR6 gene promotor [Gupta 2012]
Function in Arabidopsis thaliana: metabolism (enzyme is responsible for generating primary fatty alcohols associated with suberin biosynthesis) [Domergue 2010]; physiological function (observations reveal the association of the FAR6 gene with wound response) [Gupta 2012]
Expression in Arabidopsis thaliana: up-regulated (FAR1 transcript detectable by RT-PCR at 1 h after wounding and peaks at 48 h and remained high after 96 h, further induction after 4 h at salt concentrations of 50, 100, and 200 mM NaCl - FAR1 levels remain induced at 24 h only in the presence of 200 mM NaCl) [Domergue 2010]; up-regulated (FAR4 transcript detectable by RT-PCR at 24 h after wounding and peaks at 48 h and remained high after 96 h, further induction after 4 h at salt concentrations of 50, 100, and 200 mM NaCl - induced expression levels remain high after 24 h at all three salt concentrations) [Domergue 2010]; up-regulated (FAR5 transcript detectable by RT-PCR at 1 h after wounding and peaks at 48 h and remained high after 96 h, further induction after 4 h at salt concentrations of 50, 100, and 200 mM NaCl - induced expression levels remain high after 24 h at all three salt concentrations) [Domergue 2010]; up-regulated (expression is induced by wounding in the epidermal layer of mature stem internodes, transcript levels increase more than 2fold after 30 min of wounding) [Gupta 2012]
Source tissue in Arabidopsis thaliana: cauline leaf [Domergue 2010]; flower [Domergue 2010]; flower (slight accumulation) [Domergue 2010]; FAR1 transcript not found in stem and gene expression patterns of the enzyme is associated with known sites of suberin deposition [Domergue 2010]; gene expression patterns of the enzyme is associated with known sites of suberin deposition [Domergue 2010]; root (young) [Domergue 2010]; root (young and mature one) [Domergue 2010]; rosette leaf [Domergue 2010]; seedling (slight accumulation) [Domergue 2010]; silique (developing one) [Domergue 2010]; silique (slight accumulation in developing ones) [Domergue 2010]; FAR6 expression completely absent in leaves and root tissues [Gupta 2012]; stem (gene expressed predominantly) [Gupta 2012]
Cloning in Arabidopsis thaliana: open reading frame subcloned into yeast expression vector pVT102U Saccharomyces cerevisiae [Domergue 2010]
Names used in Arabidopsis thaliana: FAR1 [Domergue 2010]; FAR4 [Domergue 2010]; FAR5 [Domergue 2010]; FAR6 [Gupta 2012]

Protein in Synechococcus elongatus PCC7942: studied in [Lin 2013]
Natural substrates and products in Synechococcus elongatus PCC7942: stearoyl-CoA + NADPH -> octadecanal + CoA + NADP+ [Lin 2013]
Substrates and products in Synechococcus elongatus PCC7942: dodecanoyl-CoA + NADPH -> dodecanal + CoA + NADP+ (low activity) [Lin 2013]; hexadecanoyl-CoA + NADPH + H+ -> hexadecanal + CoA + NADP+ (low activity) [Lin 2013]; the enzyme cACR is specific for NADPH and specifically catalyzes the reduction of fatty acyl-CoA esters to the corresponding aldehydes, rather than alcohols. Stearoyl-CoA is the most effective substrate, being reduced more rapidly than either longer or shorter chain acyl-CoAs. The enzyme is acylated on incubation with stearoyl-CoA, suggesting that the reduction occurs through an enzyme-thioester intermediate, cf. EC 1.2.1.50, formation of an acyl thioester on an active site cysteinyl residue as an intermediate in the mechanism of reduction. No activity with octanoyl-CoA [Lin 2013]; stearoyl-CoA + NADPH -> octadecanal + CoA + NADP+ (best substrate. When the enzyme is incubated with both stearoyl-CoA and NADPH, the acyl-enzyme accumulates to comprise about 50% of the enzyme. This observation suggests that the rates of acylation and reduction are approximately the same) [Lin 2013]

References:
[Domergue 2010] Domergue, F.; Vishwanath, S.; Joubes, J.; Ono, J.; Lee, J.; Bourdon, M.; Alhattab, R.; Lowe, C.; Pascal, S.; Lessire, R.; Rowland, O. Three Arabidopsis fatty acyl-coenzyme a reductases, FAR1, FAR4, and FAR5, generate primary fatty alcohols associated with suberin deposition (2010), Plant Physiol., 153, 1539-1554.
[Gupta 2012] Gupta, N.C.; Jain, P.K.; Bhat, S.R.; Srinivasan, R. Upstream sequence of fatty acyl-CoA reductase (FAR6) of Arabidopsis thaliana drives wound-inducible and stem-specific expression (2012), Plant Cell Rep., 31, 839-850.
[Lin 2013] Lin, F.; Das, D.; Lin, X.N.; Marsh, E.N. Aldehyde-forming fatty acyl-CoA reductase from cyanobacteria expression, purification and characterization of the recombinant enzyme (2013), FEBS J., 280, 4773-4781 .